MetaCyc pathway: toluene degradation to 2-hydroxypentadienoate I (via o-cresol)

6 reactions in ModelSEED biochemistry, ordered through shared intermediates.

1. rxn27335 | toluene-2-monooxygenase | NADH + O2 + H+ + Toluol => H2O + NAD + o-Cresol | EC 1.14.13.-
2. rxn20470 | methylphenol monooxygenase | NADH + O2 + H+ + o-Cresol => H2O + NAD + 3-Methylcatechol | EC 1.14.13.-
3. rxn02861 | 3-Methylcatechol:oxygen 2,3-oxidoreductase(decyclizing) | O2 + 3-Methylcatechol => H+ + 2-Hydroxy-6-oxo-hept-2,4-dienoate | EC 1.13.11.2
4. rxn17395 | 2-hydroxy-6-oxohepta-2,4-dienoate hydrolase | H2O + 2-Hydroxy-6-oxo-hept-2,4-dienoate => Acetate + H+ + 2-keto-4-pentenoate | EC 3.7.1.-; dG'0 -18.5 +/- 0.5 kcal/mol (eQuilibrator)
5. rxn42937 | Methylcatechol 2,3-dioxygenase | O2 + 3-Methylcatechol => H+ + 2-hydroxy-5-methyl-6-oxohexa-2,4-dienoate
6. rxn45338 | unnamed reaction | H2O + 2-hydroxy-5-methyl-6-oxohexa-2,4-dienoate => Acetate + H+ + (2Z)-2-hydroxypenta-2,4-dienoate | dG'0 -14.7 +/- 0.7 kcal/mol (eQuilibrator)

Classes: Toluene Degradation; Aromatic Compound Degradation; Degradation/Utilization/Assimilation

Contained in: toluene degradation I (aerobic) (via o-cresol); superpathway of aerobic toluene degradation